A KEGG ortholog group

Pathways:
mRNA surveillance pathway (map03015)
RNA degradation (map03018)

Diseases:
Oocyte/zygote/embryo maturation arrest (H01897)

Functional classification:
KEGG Orthology (KO) > Brite Hierarchies > Protein families: genetic information processing > Messenger RNA biogenesis
KEGG Orthology (KO) > Brite Hierarchies > Protein families: genetic information processing > Spliceosome
Messenger RNA biogenesis > Eukaryotic type > mRNA surveillance and transport factors > Transport factors > eIF4F and regulatory proteins
Messenger RNA biogenesis > Eukaryotic type > mRNA surveillance and transport factors > mRNA cycle factors > Stress granule specific factors
Spliceosome > Complex C > Other components > Complex C specific factors

Name of this ortholog: polyadenylate-binding protein
KEGG ortholog K13126
Symbol: PABPC

Genes in model organisms:
Homo sapiens (human): PABPC4L, PABPC5, PABPC1, PABPC1L2A, PABPC3, PABPC1L2B, PABPC1L, PABPC4
Mus musculus (house mouse): Pabpc1, Pabpc2, Pabpc4, Pabpc4l, Pabpc1l2a, Pabpc1l, Pabpc1l2b, Pabpc6, Pabpc5
Drosophila melanogaster (fruit fly): pAbp
Caenorhabditis elegans (nematode): pab-2, pab-1
Saccharomyces cerevisiae (budding yeast): PAB1
Arabidopsis thaliana (thale cress): PAB3, PAB1, PAB8, PAB5, PAB4, PAB7, PAB6, PSRP2, PAB2
Rattus norvegicus (rat): Pabpc1l2b, Pabpc1, Pabpc2, Pabpc6, Pabpc4l, Pabpc1l, Pabpc4, Pabpc1l2a, Pabpc5
Danio rerio (zebrafish): pabpc4, pabpc1l, pabpc1b, pabpc1a
Schizosaccharomyces pombe (fission yeast): pabp
Oryza sativa japonica (Japanese rice): 4332428, 4336331, 4337438, 4341408, 4345242, 4346409, P0651G05.3

References:
Gorgoni B and Gray NK. The roles of cytoplasmic poly(A)-binding proteins in regulating gene expression: a developmental perspective. Brief Funct Genomic Proteomic 3:125-41 (2004) doi:10.1093/bfgp/3.2.125
Caponigro G and Parker R. Multiple functions for the poly(A)-binding protein in mRNA decapping and deadenylation in yeast. Genes Dev 9:2421-32 (1995) PMID:7557393
